A drug

## Properties
Formula: C14H14O4
Exact mass: 246.0892
Mol weight: 246.26

## Efficacy
Anthelmintic (veterinary)

Name of this drug: Phthalofyne (USAN)
KEGG drug D05468
Also called: Ftalofyne (INN)

## Cross-references
CAS: 131-67-9
PubChem: 47207137
LigandBox: D05468
NIKKAJI: J5.564F
